Organisms with evidence: Pseudoalteromonas translucida TAC125, Rattus norvegicus, Sus scrofa, Panicum miliaceum, Methanocaldococcus jannaschii, Saccharomyces cerevisiae, Homo sapiens, Saccharolobus solfataricus, Escherichia coli str. K-12 substr. MG1655, Synechococcus elongatus PCC 7942 = FACHB-805, Lactococcus lactis, Thermotoga maritima, Thermoproteus tenax, Pyrococcus furiosus, Streptococcus sanguinis, Arabidopsis thaliana, Pseudomonas putida, Pseudomonas putida KT2440, Enterococcus gallinarum, Ascaris suum, Mytilus galloprovincialis, Methylorubrum extorquens AM1, Medicago sativa, Mytilus trossulus, Mycobacterium tuberculosis H37Rv, Triticum aestivum
Source: MetaCyc

Reactions in order:
1. L-aspartate + 2-oxoglutarate <=> oxaloacetate + L-glutamate (EC 2.6.1.1)
   enzyme: aspartate aminotransferase [Pseudoalteromonas haloplanktis], encoded by aspC (Q3IED5)
   enzyme: aspartate transaminase [Rattus norvegicus], encoded by Got1 (P13221)
   enzyme: aspartate aminotransferase [Sus scrofa], encoded by GOT1 (P00503); cofactors: pyridoxal 5'-phosphate; inhibited by glutarate, maleate, succinate, adipate; located in cytosol
   enzyme: aspartate transaminase [Panicum miliaceum], encoded by AAT3 (Q43305); located in mitochondrion
   enzyme: aspartate aminotransferase [Methanocaldococcus jannaschii], encoded by serC (MJ0959)
   enzyme: aspartate aminotransferase [Saccharomyces cerevisiae], encoded by AAT2 (YLR027C); cofactors: pyridoxal 5'-phosphate
   enzyme: aspartate aminotransferase [Homo sapiens], encoded by GOT1 (P17174); located in cytosol
   enzyme: aspartate aminotransferase [Sulfolobus solfataricus], encoded by aspB-2 (SSO0897); cofactors: pyridoxal 5'-phosphate; inhibited by sodium tetrahydridoborate
   enzyme: aspartate transaminase [Escherichia coli], encoded by aspC (b0928); cofactors: pyridoxal 5'-phosphate; inhibited by (S)-4-amino-4,5-dihydro-2-thiophenecarboxylate, maleate (competitive), 2-methylaspartate (allosteric); located in cytosol
   enzyme: aspartate aminotransferase, gene not recorded
   follows step 3
2. H+ + phosphoenolpyruvate + ADP => pyruvate + ATP (EC 2.7.1.40)
   enzyme: pyruvate kinase, gene not recorded (protein pyruvate kinase α subunit + pyruvate kinase β subunit); cofactors: K+, Mg2+; activated by D-gluconate 6-phosphate (allosteric); inhibited by oxalate, 2-oxoglutarate, citrate
   enzyme: pyruvate kinase, gene not recorded (protein pyruvate kinase subunit); activated by Co2+ (allosteric), Mn2+ (allosteric), Mg2+ (allosteric), phosphoenolpyruvate (allosteric)
   enzyme: pyruvate kinase, gene not recorded (protein pyruvate kinase subunit); cofactors: K+, Mg2+; inhibited by β-D-fructose 1,6-bisphosphate, L-glutamate (allosteric), ATP (allosteric)
   enzyme: pyruvate kinase [Escherichia coli], encoded by pykF (b1676); cofactors: K+, Mg2+; activated by Ca2+, β-D-fructose 1,6-bisphosphate (allosteric), PTSH-MONOMER (allosteric); inhibited by ATP, Ca2+, GTP, succinyl-CoA; located in cytosol
   enzyme: pyruvate kinase [Synechococcus elongatus], encoded by pyk (Q31S39)
   enzyme: pyruvate kinase, gene not recorded (protein pyruvate kinase subunit); activated by Mg2+ (allosteric), Mn2+ (allosteric), β-D-fructose 1,6-bisphosphate (allosteric), ammonium (allosteric), K+ (allosteric); inhibited by phosphate (allosteric)
   enzyme: pyruvate kinase [Lactococcus lactis], encoded by pyk (LL1332); cofactors: Mg2+; activated by β-D-fructose 1,6-bisphosphate (allosteric)
   enzyme: pyruvate kinase [Homo sapiens], encoded by PKLR (P30613)
   enzyme: pyruvate kinase, gene not recorded; cofactors: K+, Mg2+; activated by L-aspartate (allosteric); inhibited by L-glutamate (allosteric), rutin, oxalate, quercetin
   enzyme: pyruvate kinase [Escherichia coli], encoded by pykA (b1854); cofactors: K+, Mg2+; activated by D-ribose 5-phosphate, AMP (allosteric), D-glucose 6-phosphate; inhibited by phosphate (noncompetitive); located in cytosol
   enzyme: pyruvate kinase [Thermotoga maritima], encoded by pyk (TM_0208)
   enzyme: pyruvate kinase, gene not recorded (protein pyruvate kinase subunit); cofactors: K+, Mg2+; activated by L-aspartate, CMP (allosteric), GMP, AMP, phosphate, L-tryptophan, GDP, 3-phospho-D-glycerate, UDP (allosteric); inhibited by oxalate (competitive), ATP (competitive), fumarate, ATP (noncompetitive), oxalate (noncompetitive), Ni2+, Ca2+, citrate
   enzyme: pyruvate kinase [Homo sapiens], encoded by PKM2 (P14618); located in cytosol
   enzyme: pyruvate kinase, gene not recorded
   enzyme: pyruvate kinase, gene not recorded; cofactors: Mn2+, Mg2+; activated by glucose-1,6-bisphosphate, β-D-fructose 1,6-bisphosphate, cyclic-AMP; inhibited by ADP, ATP, L-alanine (allosteric), Ca2+
   enzyme: pyruvate kinase [Thermoproteus tenax], encoded by pyk
   enzyme: pyruvate kinase [Pyrococcus furiosus], encoded by PF1188
   enzyme: pyruvate kinase [Streptococcus sanguinis], encoded by pykF
3. pyruvate + L-glutamate <=> L-alanine + 2-oxoglutarate (EC 2.6.1.2)
   enzyme: alanine:2-oxoglutarate aminotransferase [Arabidopsis thaliana], encoded by AOAT1 (At1g23310), AOAT2 (At1g70580)
   enzyme: alanine transaminase, gene not recorded
   enzyme: glutamate—pyruvate aminotransferase [Escherichia coli], encoded by alaA (b2290), alaC (b2379); located in cytosol
   enzyme: alanine aminotransferase [Homo sapiens], encoded by GPT (P24298); cofactors: pyridoxal 5'-phosphate; located in cytosol
   enzyme: L-alanine:2-oxoglutarate aminotransferase [Arabidopsis thaliana], encoded by TAA1 (At1g70560); located in cytoplasm
   enzyme: glutamate—pyruvate aminotransferase, gene not recorded (protein glutamate—pyruvate aminotransferase AlaB)
   enzyme: alanine aminotransferase [Pyrococcus furiosus], encoded by aat (Q9P9M8)
   enzyme: alanine transaminase [Panicum miliaceum], encoded by AlaAT-2 (P34106)
   enzyme: alanine aminotransferase [Homo sapiens], encoded by GPT2 (Q8TD30); located in cytosol
   enzyme: alanine aminotransferase [Escherichia coli], encoded by alaB
   follows step 1
4. L-alanine <=> D-alanine (EC 5.1.1.10, 5.1.1.1)
   enzyme: alanine racemase [Escherichia coli], encoded by malY (b1622), metC (b3008); cofactors: pyridoxal 5'-phosphate; located in cytosol
   enzyme: alanine racemase [Pseudomonas putida], encoded by dadX (PP_5269); cofactors: pyridoxal 5'-phosphate; located in cytosol
   enzyme: alanine racemase [Escherichia coli], encoded by dadX (b1190); cofactors: pyridoxal 5'-phosphate; inhibited by glycyl-glycine, 2-chloro-L-alanine, glycine, L-cycloserine (competitive), D-cycloserine (competitive); located in cytosol
   enzyme: alanine racemase [Pseudomonas putida], encoded by alr (PP_3722); cofactors: pyridoxal 5'-phosphate; located in periplasm (sensu Gram-negative Bacteria)
   enzyme: alanine racemase, gene not recorded (protein alanine racemase subunit); cofactors: pyridoxal 5'-phosphate; inhibited by phenylhydrazine, hydroxylamine
   enzyme: alanine racemase [Escherichia coli], encoded by alr (b4053); cofactors: pyridoxal 5'-phosphate; inhibited by D-cycloserine; located in cytosol
   enzyme: alanine racemase [Enterococcus gallinarum], encoded by vanT (Q9X3P3)
5. CO2 + phosphoenolpyruvate + IDP <=> oxaloacetate + ITP (EC 4.1.1.32)
   enzyme: Phosphoenolpyruvate carboxykinase [Homo sapiens], encoded by PCK2 (Q16822); located in mitochondrion
   enzyme: phosphoenolpyruvate carboxykinase (ITP) [Ascaris suum], encoded by PEPCK (Q05893); activated by Co2+; inhibited by 5,5'-dithio-bis-2-nitrobenzoate, ITP (competitive); located in cytosol
   enzyme: phosphoenolpyruvate carboxykinase (ITP) [Homo sapiens], encoded by PCK1 (P35558); located in cytosol
   enzyme: phosphoenolpyruvate carboxykinase (ITP), gene not recorded (protein phosphoenolpyruvate carboxykinase (GTP))
   enzyme: phosphoenolpyruvate carboxykinase (ITP) [Mytilus galloprovincialis], encoded by JN595866
6. CO2 + phosphoenolpyruvate + GDP <=> oxaloacetate + GTP (EC 4.1.1.32)
   enzyme: phosphoenolpyruvate carboxykinase (GTP), gene not recorded
   enzyme: phosphoenolpyruvate carboxykinase (GTP) [Ascaris suum], encoded by PEPCK (Q05893); cofactors: Mn2+; inhibited by ATP (competitive), ITP (competitive); located in cytosol
   enzyme: phosphoenolpyruvate carboxykinase (GTP) [Homo sapiens], encoded by PCK1 (P35558); located in cytosol
   enzyme: Phosphoenolpyruvate carboxykinase [Homo sapiens], encoded by PCK2 (Q16822); located in mitochondrion
   enzyme: phosphoenolpyruvate carboxykinase (GTP) [Mytilus galloprovincialis], encoded by JN595866
7. oxaloacetate + NADH + H+ <=> (S)-malate + NAD+ (EC 1.1.1.37)
   enzyme: malate dehydrogenase [Arabidopsis thaliana], encoded by AT5G09660 (At5g09660), AT1G53240 (At1g53240), AT2G22780 (At2g22780)
   enzyme: malate dehydrogenase (NAD-linked) [Methylobacterium extorquens], encoded by mdh (MexAM1_META1p1537)
   enzyme: malate dehydrogenase (NAD) [Arabidopsis thaliana], encoded by At3G47520 (At3g47520); located in chloroplast
   enzyme: malate dehydrogenase (NAD) [Medicago sativa], encoded by cMDH (O48905); located in cytosol
   enzyme: malate dehydrogenase [Sus scrofa], encoded by MDH1 (P11708)
   enzyme: malate dehydrogenase [Mytilus trossulus], encoded by cmdh (Q3S893)
   enzyme: malate dehydrogenase [Mycobacterium tuberculosis], encoded by mdh (Rv1240)
   enzyme: malate dehydrogenase [Homo sapiens], encoded by MDH1 (P40925)
   enzyme: malate dehydrogenase (NAD), gene not recorded
   enzyme: malate dehydrogenase [Triticum aestivum], encoded by cyMDH (A3KLL4); located in cytosol
   enzyme: malate dehydrogenase [Escherichia coli], encoded by mdh (b3236); located in membrane, cytosol
   enzyme: malate dehydrogenase, gene not recorded
   enzyme: malate dehydrogenase [Homo sapiens], encoded by MDH2 (P40926); located in mitochondrial lumen
   follows step 5, 1

Genes (42): aspC, Got1, GOT1, AAT3, serC, AAT2, aspB-2, pykF, pyk, PKLR, pykA, PKM2, PF1188, AOAT1, alaA, GPT, TAA1, aat, AlaAT-2, alaC, GPT2, AOAT2, alaB, malY, dadX, alr, metC, vanT, PCK2, PEPCK, PCK1, JN595866, AT5G09660, mdh, At3G47520, cMDH, MDH1, cmdh, AT1G53240, cyMDH, AT2G22780, MDH2

Pathway name: anaerobic energy metabolism (invertebrates, cytosol)

Identifier: PWY-7383
Pathway class: Fermentation
Part of: superpathway of anaerobic energy metabolism (invertebrates)
Linked pathways: pyruvate -> pyruvate fermentation to (S)-lactate -> pyruvate fermentation to opines; (S)-malate -> anaerobic energy metabolism (invertebrates, mitochondrial)
Expected taxonomic range: Sipuncula; Nematoda; Platyhelminthes; Annelida; Mollusca
Key reactions: phosphoenolpyruvate carboxykinase (GTP); malate dehydrogenase
